Receptor: EPOR
Organism: Homo sapiens
Protein name: Erythropoietin receptor

Ligands in cell-cell communication lists:
- EPO (Erythropoietin): listed by Baccin 2019 (via LIANA), CellCall (via LIANA), CellChatDB (via LIANA), CellChatDB v2, CellPhoneDB (via LIANA), CellPhoneDB v5, CellTalkDB, Cellinker (via LIANA), ConnectomeDB2025, Guide to Pharmacology (via LIANA), HPMR (via LIANA), ICELLNET (via LIANA), ICELLNET v2, Kirouac 2010 (via LIANA), LIANA consensus, LRdb, NicheNet v1, NicheNet v2, OmniPath ligrecextra, Pavlicev 2017, Qiao 2014, Ramilowski 2015, connectomeDB2020, iTALK; EPO signalling; secreted signaling; KEGG: hsa04060; ligand-receptor; Cytokine: type 1; secreted ligand; literature supported; stimulation; PMID 9974393, 2163696, 16982323, 10318834, 9808045, 9442088, 11124255, 17327410, 9774108, 15358619, 8662939, 18586265, 29997244, 21889455, 9030560, 17145710, 23331499
- KITLG (Kit ligand): listed by CellPhoneDB (via LIANA), CellTalkDB, Cellinker (via LIANA), EMBRACE (via LIANA), LIANA consensus, LRdb, NicheNet v1, NicheNet v2, OmniPath ligrecextra, Qiao 2014, Ramilowski 2015, iTALK; literature supported; predicted; PMID 11124255
- KLK3 (Prostate-specific antigen): listed by CellTalkDB, LIANA consensus, LRdb, NicheNet v1, NicheNet v2, OmniPath ligrecextra, Ramilowski 2015, iTALK; literature supported; predicted; PMID 10374881
- GH1 (Somatotropin): listed by CellCall (via LIANA), Cellinker (via LIANA), LIANA consensus
- SOCS2 (Suppressor of cytokine signaling 2): listed by Cellinker (via LIANA), LIANA consensus
- BTK (Tyrosine-protein kinase BTK): listed by Cellinker (via LIANA)
- CISH (Cytokine-inducible SH2-containing protein): listed by Cellinker (via LIANA)
- CRKL (Crk-like protein): listed by Cellinker (via LIANA)
- ERBB2 (Receptor tyrosine-protein kinase erbB-2): listed by Cellinker (via LIANA)
- Erythropoietin (EPO): listed by Kirouac 2010
- GHR (Growth hormone receptor): listed by Cellinker (via LIANA)
- IFNGR2 (Interferon gamma receptor 2): listed by Cellinker (via LIANA)
- IL6ST (Interleukin-6 receptor subunit beta): listed by Cellinker (via LIANA)
- JAK2 (Tyrosine-protein kinase JAK2): listed by Cellinker (via LIANA)
- KDR (Vascular endothelial growth factor receptor 2): listed by Cellinker (via LIANA)
- KIT (Mast/stem cell growth factor receptor Kit): listed by Cellinker (via LIANA)
- LYN (Tyrosine-protein kinase Lyn): listed by Cellinker (via LIANA)
- NPTN (Neuroplastin): listed by Cellinker (via LIANA)
- PIK3R1 (Phosphatidylinositol 3-kinase regulatory subunit alpha): listed by Cellinker (via LIANA)
- PTPRC (Receptor-type tyrosine-protein phosphatase C): listed by NicheNet v1; predicted
- SYK (Tyrosine-protein kinase SYK): listed by Cellinker (via LIANA)